Organism: Corynebacterium efficiens (strain DSM 44549 / YS-314 / AJ 12310 / JCM 11189 / NBRC 100395)

Sub-pathway: (S)-lactate from pyruvate
Step 1 of 1: L-lactate dehydrogenase, gene ldh (CE2753), UniProt Q8FLV6, EC 1.1.1.27
  (S)-lactate + NAD(+) = pyruvate + NADH + H(+) [RHEA:23444]
  Regulation: Allosterically activated by fructose 1,6-bisphosphate (FBP).
  Location: Cytoplasm
  Function: Catalyzes the conversion of lactate to pyruvate.
  Evidence for the pathway: by sequence model

Pathway: pyruvate fermentation to lactate (fermentation) in Corynebacterium efficiens (strain DSM 44549 / YS-314 / AJ 12310 / JCM 11189 / NBRC 100395).
